Pathway figure: Protein Kinase PKR and RNA Adenosine Deaminase ADAR1: New Roles for Old Players as Modulators of the Interferon Response
Paper: Protein Kinase PKR and RNA Adenosine Deaminase ADAR1: New Roles for Old Players as Modulators of the Interferon Response. Christian K. Pfaller, et al. Curr Opin Immunol. ;23(5):573-582. PMC3190076, F1

Caption: (left) Nucleic acid sensors that respond to viral infection detect viral nucleic acids as foreign, thereby leading to the production and action of IFN. Sensors include the RIG-I and MDA5 cytosolic helicases and their mitochondrial membrane-associated adaptor IPS-1; the Toll-like receptor TLR3 that acts through the TRIF adaptor; TLRs 7, 8 and 9 that act through the MyD88 adaptor; and, RNA polymerase III that acts through IPS-1. RIG-I, MDA5 and TLR3 sense dsRNA, and pol III senses cytosolic dsDNA to produce dsRNA. TLRs 7 and 8 sense ssRNA, and TLR9 CpG-rich DNA. These nucleic acid sensors trigger antiviral innate immunity through activation of factors that lead to transcriptional activation of IFN production. (right) Signaling by types I, II and III interferons through the canonical JAK-STAT pathway is illustrated, leading to the transcriptional activation of IFN-stimulated genes. Among the IFN-induced gene products are ADAR1 and PKR, both of which bind dsRNA and possess enzymatic activity, one (PKR) regulated by dsRNA and the other (ADAR1) utilizing dsRNA as a substrate. Adapted from Samuel [].
